# NXPH1
Organism: Homo sapiens
Protein name: Neurexophilin-1

Receptors in cell-cell communication lists:
1. NRXN1 (Neurexin-1): listed by Baccin 2019 (via LIANA), CellTalkDB, Cellinker (via LIANA), ConnectomeDB2025, EMBRACE (via LIANA), HPMR (via LIANA), LIANA consensus, LRdb, NicheNet v1, NicheNet v2, OmniPath ligrecextra, Ramilowski 2015, connectomeDB2020, iTALK; secreted ligand; inferred from the human pair; literature supported; stimulation; PMID 26198319, 32196115, 9856994, 8699246, 31566781
2. NRXN2 (Neurexin-2): listed by Baccin 2019 (via LIANA), CellTalkDB, Cellinker (via LIANA), ConnectomeDB2025, EMBRACE (via LIANA), HPMR (via LIANA), LIANA consensus, LRdb, NicheNet v1, NicheNet v2, OmniPath ligrecextra, Ramilowski 2015, connectomeDB2020, iTALK; secreted ligand; inferred from the human pair; literature supported; stimulation; PMID 26198319, 32196115, 9856994, 31566781
3. NRXN3 (Neurexin-3): listed by Baccin 2019 (via LIANA), CellTalkDB, Cellinker (via LIANA), ConnectomeDB2025, EMBRACE (via LIANA), HPMR (via LIANA), LIANA consensus, LRdb, NicheNet v1, NicheNet v2, OmniPath ligrecextra, Ramilowski 2015, connectomeDB2020, iTALK; secreted ligand; inferred from the human pair; literature supported; stimulation; PMID 26198319, 32196115, 9856994, 31566781
4. A0A0A0MR89: listed by OmniPath ligrecextra; PMID 9856994